Organism: Bos taurus
Type: enzyme
EC: 3.5.4.38
General function: Involved in cytidine deaminase activity
Specific function: Single-stranded DNA-specific cytidine deaminase. Involved in somatic hypermutation (SHM), gene conversion, and class-switch recombination (CSR) in B-lymphocytes by deaminating C to U during transcription of Ig-variable (V) and Ig-switch (S) region DNA. Required for several crucial steps of B-cell terminal differentiation necessary for efficient antibody responses. May also play a role in the epigenetic regulation of gene expression by participating in DNA demethylation.

Associated metabolites:
Cytidine; Uridine; Zinc

Protein: Activation-induced cytidine deaminase (gene AICDA, UniProt Q2PT36, BMDBP00580)